# References for The 4 TMS GlpM (GlpM) Family (TC 9.B.72)

Schweizer, H.P., C. Po, and M.K. Bacic. (1995). Identification of Pseudomonas aeruginosa glpM, whose gene product is required for efficient alginate biosynthesis from various carbon sources. J. Bacteriol. 177: 4801-4804.